MNXR130127: streptopain

Reaction: 2-Aminobenzoyl-LDKVN + LGG-3-nitrotyrosine = 2-Aminobenzoyl-LDKVNLGG-3-nitrotyrosine + H2O
Not balanced or not checked.
Compounds:
- 2-Aminobenzoyl-LDKVN (MNXM165806; sabiorkM:26014)
- LGG-3-nitrotyrosine (MNXM168229; sabiorkM:26015)
- 2-Aminobenzoyl-LDKVNLGG-3-nitrotyrosine (MNXM165807; sabiorkM:26016)
- H2O (WATER; mnx:WATER), H2O, charge 0, SMILES [H]O[H]
EC numbers: 3.4.22.10 (streptopain)

The same reaction in each source database:
- SABIO-RK 10890: H2O + 2-Aminobenzoyl-LDKVNLGG-3-nitrotyrosine = 2-Aminobenzoyl-LDKVN + LGG-3-nitrotyrosine
